# RAMP2-VIPR2 complex

Organism: Homo sapiens
Source: CORUM
Cell line: HEK 293S cells; CHO-K1 cells
Purification: enzyme linked immunosorbent assay
Reference: PMID 22946657

VIPR2 can interact with all three RAMPs; for RAMPs 1 and 2, this leads to enhanced coupling to Gi/o/t/z.

Subunits (2):
- RAMP2 (receptor activity modifying protein 2): Receptor activity-modifying protein 2
- VIPR2 (vasoactive intestinal peptide receptor 2): Vasoactive intestinal polypeptide receptor 2

Synonyms: RAMP2-VPAC2 complex
Functions: plasma membrane; G protein-coupled receptor signaling pathway
